SCF(Cyclin F) controls cell cycle-dependent execution of double-strand break repair through EXO1degradation (Human)
Organism: Homo sapiens
Type: Gene Ontology causal activity model
Gene products: CCNF, CCP110, RBX1, SKP1

Activities:
1. ubiquitin ligase complex scaffold activity, enabled by SKP1 [direct assay: PMID 15145941]
   input: CCNF [PMID 20596027]; RBX1 [PMID 20596027]
   occurs in: centrosome [PMID 20596027]
   part of: SCF-dependent proteasomal ubiquitin-dependent protein catabolic process [PMID 15103331]
   directly positively regulates (+) step 2 (CCNF ubiquitin-like ligase-substrate adaptor activity) [direct assay: PMID 15145941]
2. ubiquitin-like ligase-substrate adaptor activity, enabled by CCNF [direct assay: PMID 20596027]
   input: CCP110 [PMID 20596027]
   occurs in: centrosome [GO_REF:0000052]
   part of: SCF-dependent proteasomal ubiquitin-dependent protein catabolic process [PMID 20596027]
   provides input for step 3 (RBX1 ubiquitin protein ligase activity) [direct assay: PMID 20596027]
3. ubiquitin protein ligase activity, enabled by RBX1 [direct assay: PMID 11027288]
   input: CCP110 [PMID 20596027]
   occurs in: centrosome [PMID 20596027]
   part of: protein K48-linked ubiquitination (part of SCF-dependent proteasomal ubiquitin-dependent protein catabolic process) [PMID 15103331]
   directly negatively regulates (-) step 4 (CCP110 microtubule binding) [direct assay: PMID 11027288]
4. microtubule binding, enabled by CCP110 [direct assay: PMID 39847124]
   occurs in: centrosome [PMID 21399614]
   part of: centrosome duplication [PMID 20596027]